Organism: Escherichia coli K-12 MG1655
EC: 5.6.2.3
Location: Cytoplasmic
General function: Translation, ribosomal structure and biogenesis
Specific function: ATP + H(2)O = ADP + phosphate

## Metabolites
Adenosine triphosphate; ADP; Inorganic phosphate; Water

## Gene Ontology
Function: adenyl nucleotide binding; adenyl ribonucleotide binding; ATP binding; ATP-dependent DNA helicase activity; ATP-dependent helicase activity; ATPase activity; ATPase activity, coupled; binding; catalytic activity; DNA binding; DNA helicase activity; helicase activity; hydrolase activity; hydrolase activity, acting on acid anhydrides; hydrolase activity, acting on acid anhydrides, in phosphorus-containing anhydrides; nucleic acid binding; nucleoside binding; nucleoside-triphosphatase activity; purine nucleoside binding; pyrophosphatase activity
Process: cellular nitrogen compound metabolic process; metabolic process; nitrogen compound metabolic process; nucleobase, nucleoside, nucleotide and nucleic acid metabolic process

## References
PMID 9278503, PMID 16738553, PMID 9097040

Protein: Probable ATP-dependent helicase yoaA (yoaA, b1808, UniProt P76257)